MNXR173303: Coniferin beta-D-glucosidase

Reaction: beta-D-glucose + (E)-coniferol = 4-O-(beta-D-glucosyl)-(E)-coniferol + H2O
Mass and charge balanced.
Compounds:
- beta-D-glucose (MNXM1364060; chebi:15903), C6H12O6, charge 0, SMILES OC[C@H]1O[C@@H](O)[C@H](O)[C@@H](O)[C@@H]1O
- (E)-coniferol (MNXM880; chebi:17745), C10H12O3, charge 0, SMILES COC1=CC(/C=C/CO)=CC=C1O
- 4-O-(beta-D-glucosyl)-(E)-coniferol (MNXM2362; chebi:16220), C16H22O8, charge 0, SMILES COC1=CC(/C=C/CO)=CC=C1O[C@@H]1O[C@H](CO)[C@@H](O)[C@H](O)[C@H]1O
- H2O (WATER; mnx:WATER), H2O, charge 0, SMILES [H]O[H]
EC numbers: 3.2.1.126 (coniferin beta-glucosidase)

The same reaction in each source database:
- ModelSEED rxn15348 (Coniferin beta-D-glucosidase; Coniferin beta-glucosidase; R02595; coniferin beta-D-glucosidase; coniferin beta-glucosidase; coniferin-hydrolyzing beta-glucosidase): H2O + Coniferin = beta-D-Glucose + Coniferol
- ModelSEED rxn30632 (CONIFERIN-BETA-GLUCOSIDASE-RXN; Coniferin beta-D-glucosidase; Coniferin beta-glucosidase; coniferin beta-D-glucosidase; coniferin beta-glucosidase; coniferin-hydrolyzing beta-glucosidase; reac_241): H2O + Coniferin = beta-D-Glucose + Coniferol
- ModelSEED rxn33006 (Coniferin beta-glucosidase; Coniferin beta-D-glucosidase; coniferin beta-D-glucosidase; coniferin beta-glucosidase; coniferin-hydrolyzing beta-glucosidase; rxn223_r): H2O + Coniferin = beta-D-Glucose + Coniferol
